# belinostat
Type: synthetic organic, approved drug

Targets:
- histone deacetylase 1 [HDAC1] (inhibitor, inhibition, non-selective; pEC50 7.4; human; PMID 17868033)
- histone deacetylase 1 [HDAC1] (inhibitor, inhibition, non-selective; pKi 9.1; human; PMID 20139990)
- histone deacetylase 2 [HDAC2] (inhibitor, inhibition, non-selective; pKi 9.1; human; PMID 20139990)
- histone deacetylase 2 [HDAC2] (inhibitor, inhibition, non-selective; pEC50 6.9; human; PMID 17868033)
- histone deacetylase 3 [HDAC3] (inhibitor, inhibition, non-selective; pEC50 7.5; human; PMID 17868033)
- histone deacetylase 3 [HDAC3] (inhibitor, inhibition, non-selective; pKi 8.8; human; PMID 20139990)
- histone deacetylase 4 [HDAC4] (inhibitor, inhibition, non-selective; pEC50 6.9; human; PMID 17868033)
- histone deacetylase 4 [HDAC4] (inhibitor, inhibition, non-selective; pKi 6.4; human; PMID 20139990)
- histone deacetylase 5 [HDAC5] (inhibitor, inhibition, non-selective; pKi 6.8; human; PMID 20139990)
- histone deacetylase 6 [HDAC6] (inhibitor, inhibition, non-selective; pKi 8.8; human; PMID 20139990)
- histone deacetylase 6 [HDAC6] (inhibitor, inhibition, non-selective; pEC50 7.1; human; PMID 17868033)
- histone deacetylase 7 [HDAC7] (inhibitor, inhibition, non-selective; pEC50 7.2; human; PMID 17868033)
- histone deacetylase 7 [HDAC7] (inhibitor, inhibition, non-selective; pKi 7.1; human; PMID 20139990)
- histone deacetylase 8 [HDAC8] (inhibitor, inhibition, non-selective; pKi 7.6; human; PMID 20139990)
- histone deacetylase 8 [HDAC8] (inhibitor, inhibition, non-selective; pEC50 6.7; human; PMID 17868033)
- histone deacetylase 9 [HDAC9] (inhibitor, inhibition, non-selective; pKi 6.6; human; PMID 20139990)
- histone deacetylase 9 [HDAC9] (inhibitor, inhibition, non-selective; pEC50 6.9; human; PMID 17868033)